TF-TFRC complex
Homo sapiens, CORUM

Synonyms: TfR-diferric Tf complex; Transferrin-transferrin receptor complex
Functions: endocytosis; ferric iron binding; iron ion transmembrane transport
Cell line: in vitro
Purification: electron microscopy
Reference: PMID 14980223

Subunits (2):
- TF (transferrin): Serotransferrin
- TFRC (transferrin receptor): Transferrin receptor protein 1
